Pathway: ethanolamine degradation
Organism: Pseudomonas fluorescens (strain SBW25)

Class: Amine and polyamine degradation

Member: Ethanolamine ammonia-lyase small subunit, gene eutC (PFLU_5444), UniProt C3K2P6, EC 4.3.1.7
  ethanolamine = acetaldehyde + NH4(+) [RHEA:15313]
  Cofactors: adenosylcob(III)alamin
  Location: Bacterial microcompartment
  Evidence for the pathway: by sequence model
